Pathway figure: Nerve growth factor (NGF) and its Tyrosine Kinase A receptor (TRKA) are involved in several signaling pathways in epithelial ovarian cancer (EOC)
Paper: Role of Nerve Growth Factor (NGF) and miRNAs in Epithelial Ovarian Cancer. Rocío Retamales-Ortega, et al. Int J Mol Sci. 2017 Mar;18(3):507. PMC5372523, Figure 1
Candidate Homo sapiens genes, from OCR of the figure and alias matching: NGF, MT-CO2, ADAM17

Caption: Nerve growth factor (NGF) and its Tyrosine Kinase A receptor (TRKA) are involved in several signaling pathways in epithelial ovarian cancer (EOC). Ovarian cancer cells express and secrete NGF. Through TRKA activation, NGF induces angiogenesis by directly stimulating endothelial cell proliferation and migration. NGF also regulates angiogenesis in an indirect manner through vascular endothelial growth factor (VEGF) production by epithelial cancer cells. This mechanism involves TRKA activation and the Mitogen-activated protein kinase/Extracellular signal-regulated kinase (MEK/ERK) signaling pathway. Besides, NGF increases ciclooxigenase-2 (COX-2) levels, a proinflamatory molecule that induces protaglandine-2 (PGE-2) production; COX-2 and PGE-2 have been associated with invasion in cancer cells. NGF can also increase calreticulin (CRT) levels (Red Arrow), an endoplasmic reticulum resident whose levels have been found to be elevated in several cancers, where it participates in cell survival and invasion. Disintegrin and metalloproteinase domain-containing protein 17 (ADAM17), a proteinase, also seems to be regulated by NGF-TRKA activation. ADAM17 cleaves the p75 receptor, which is then cleaved a second time by γ-secretase. The biological effects of these cuts remain unknown. ADAM 17 can also cleave TRKA, leaving its intracellular domain active, which contributes to cancer progression through the MAPKs and PI3K/Akt pathways.
